Shared pathway/ GO categories for DEGs from liver and skeletal muscle tissues
Expression profile of mitrogen-activated protein kinase (MAPK) signaling genes in the skeletal muscle & liver of rat with type 2 diabetes: Role in disease pathology. Xiaoli Tang, et al. Indian J Med Res. 2014 Dec;140(6):744-755. PMC4365348, F5

The shared pathway/ GO categories for DEGs from liver and skeletal muscle tissues. DEGs from skeletal muscle are shown as blue nodes, DEGs from liver are represented as pink nodes, while common DEGs appear as green nodes.

Text mining of the figure suggests these Homo sapiens genes: VHL, TP53, RPS29, RPS23, RPS12, RPS26, RELA, RPS21, EIF4B, FAU, MAPK3, MAPK14, EIF4A1, EEF1G
